Olfr1396 (MGI:MGI:3031230)
GO-CAM causal activity model. Organism: Mus musculus.

Annotated activities:
- Or2v2 acts causally upstream of or within G protein-coupled receptor signaling pathway [sequence alignment: PMID 14611657]
- Or2v2 acts causally upstream of or within sensory perception of smell [sequence alignment: PMID 14611657]
- Or2v2 has olfactory receptor activity [sequence alignment: PMID 14611657]
Other statements:
- Or2v2 (located in membrane) [sequence alignment: PMID 14611657]